KSR1: pathway-derived functional interactions
Reactome functional interaction network. Organism: Homo sapiens.

- KSR1 acts on and is acted on by [activation, same complex, same reaction, shared input] YWHAZ.
- KSR1 acts on and is acted on by [activation, same complex, shared input] SFN, YWHAE, YWHAG, YWHAH, YWHAQ.
- KSR1 acts on and is acted on by [catalysis, same complex, shared input] MARK3.
- KSR1 inhibits (-) [inhibition, same complex, shared input] AGK, AKAP9, FAM131B, KIAA1549, PAPSS1, SND1, TRIM24.
- KSR1 inhibits (-) and is acted on by [activation, inhibition] MAP3K11.
- KSR1 is acted on by [activation, catalysis, inhibition, same complex, same reaction, shared input] BRAF, MAP2K1, MAP2K2, MAPK1, MAPK3, RAF1, YWHAB.
- KSR1 is acted on by [activation, same reaction] PPP2CA, PPP2R1A, PPP2R2B.
- KSR1 is acted on by [activation] PPP2R2A.
- KSR1 is acted on by [catalysis, inhibition, same complex, same reaction, shared input] HRAS, KRAS, NRAS.
- KSR1 is acted on by [catalysis, inhibition, shared input] ARAF.
- KSR1 is acted on by [expression control] NFKB1, STAT3.
- KSR1 is functionally linked, without direction, to [same complex, same reaction, shared input] BRAP.
- KSR1 is functionally linked, without direction, to [same reaction] PEBP1.